ATP + ADP = ADP + ATP ( Purine nucleotides and Nucleosides metabolism )

Organism: Homo sapiens
Source: INOH (Pathway Commons 12) MI0030827

Steps:

Step 1. Phosphorylation
Inputs: ATP + ADP
Outputs: ADP + ATP
Reversible.
Takes place in: cell
Enzyme or catalyst: NME6 | NME5 | NME7 | NME4 | NME2 | NME1 | NME3
Follows, from another pathway: ATP + AMP = 2 ADP ( Purine nucleotides and Nucleosides metabolism )

Participating genes (7): NME1, NME2, NME3, NME4, NME5, NME6, NME7